SynGO synapse annotation of Ppp3cb
Organism: Mus musculus
Type: Gene Ontology causal activity model
Rationale: Authors studied the role of calcineurin A beta subunit in primary hippocampal cultures from WT and KO mice by using the overexpression of the pH sensitive probe synaptopHluoring, which allows the monitoring of the synaptic vesicle cycle. In particular, they studied the role of the protein in endocytosis. Authors observed that the decay rate in boutons with lower peak responses was significantly larger in the absence of CNA beta that in WT neurons. This was reproduced using the same experimental approach but using milder stimulation, which showed a clear impairment in endocytosis in the absence of CNA beta as compared to control neurons.. Experimental description: Experiments were performed in mouse primary cultures. Information regarding the animals (from M&M): Calcineurin A / and A / mice were pro- vided by Dr. J. L. Gooch (Emory University School of Medicine, Atlanta, GA) (Zhang et al., 1996) and J. D. Molkentin (Bueno et al., 2002), respec- tively. Calcineurin A / and A / mice were obtained by heterozygous breeding using standard mouse husbandry procedures. Mouse genotypes were determined by PCR with primers described previously (Gooch et al., 2004).
Gene products: Ppp3cb

Annotated activities:
1. activity of Ppp3cb [cell-based assay, confocal microscopy, knockout: PMID 20810903]
   part of: regulation of synaptic vesicle endocytosis (occurs in glutamatergic synapse (part of hippocampal formation)) [PMID 20810903]